Penem
KEGG drug group DG01486

## Class
* Antibacterial
* DG01710  beta-Lactam antibiotic
* DG01713  Penicillin skeleton group

## Members
* Faropenem
* D01839  Faropenem sodium hydrate (JP18)  <JP>
* D08919  Faropenem medoxomil (USAN)
* Sulopenem
* D05969  Sulopenem (USAN/INN)
* D09672  Sulopenem etzadroxil (USAN)
